Drug: Melia fruit (Non-JPS)
KEGG drug D10236
Also called: Meliae fructus

Properties:
  Source: Melia toosendan, Melia azedarach
  Component: Modified triterpenoid, Toosendanin, Tannin, Organic acid, Malic acid

Efficacy:
  Analgesic, Intestinal regulator

Classification:
  Risk category of Japanese OTC drugs > Second-class OTC drugs > Crude drugs > Toosendan fruit
  Risk category of Japanese OTC drugs > Third-class OTC drugs > Crude drugs > Toosendan fruit
  Traditional Chinese Medicine in Japan > Crude drugs > Drugs for expelling parasites > Anthelmintic drugs
  Crude drugs > Dicot plants: rosids > Meliaceae (mahogany family)
  Drugs listed in the Japanese Pharmacopoeia > Crude drugs (non-JPS)

Comment:
  Meliaceae (mahogany family) Melia toosendan, Melia azedarach fruit; Standards for non-pharmacopoeial crude drugs

Cross-references:
  PubChem: 163312267
